Pathway of multiregulatory effects in Chinese medicine
Modular Characteristics and Mechanism of Action of Herbs for Endometriosis Treatment in Chinese Medicine: A Data Mining and Network Pharmacology–Based Identification. Weilin Zheng, et al. Front Pharmacol. 2020;11:147. PMC7069061, F6

Pathway of multiregulatory effects in Chinese medicine. Target network showing multiregulation in Chinese medicine. The reconstructed Kyoto Encyclopedia of Genes and Genomes (KEGG) map reflects the multipath, multitarget regulatory pathway of Chinese medicine. Target names are shown in rectangles. The pathway network with a blue background is a pathway module that is directly related to endometriosis in Chinese medicine. The green background indicates the network of Chinese medicine that regulates endometriosis-associated pain and estrogen regulatory pathways. The red border indicates the direct target for Chinese medicine treatment in endometriosis. The black border indicates the indirect target. The arrows in the figure indicate the upstream and downstream genes in pathway actions of the targets. Interactions between the pathways were noted. Each pathway target synergistically regulates endometriosis pain, inflammation and immunity, adhesion, invasion, and angiogenesis.

Text mining of the figure suggests these Homo sapiens genes: IFNG, FASLG, IL4, IL10, CXCL11, CXCL1, EGF, IL2, IL6, IL3, IL5, IL7, TPO, VEGFA, CXCL10, CD40LG, EGFR, SRC, PTEN, AKT1, RHOA, CTNNB1, ELK1, RAF1, MAPK1, IGF1, NGF, TLR2, MTOR, MMP1, MMP3, BAX, RAI1, CASP3, PTOS2, BCL2
Text mining of the figure suggests these Mus musculus genes: Ifng, Il4, Il10, Cxcl11, Cxcl1, Egf, Il2, Il1, Il6, Il3, Il5, Il7, Tpo, Vegfa, Cxcl10, Cd40lg, Egfr, Src, Pten, Akt1, Rhoa, Ctnnb1, Elk1, Raf1, Kdr, Mapk1, Igf1, Tol1, Ngf, Tlr2, Mtor, Mmp3, Bax, ras, Rai1, da, di, Casp3, Bcl2, Fos, htr
